ZNF668 (Homo sapiens): relations recorded in Comparative Toxicogenomics Database

ZNF668 is affected by N(alpha)-methyl-L-tryptophan [PMID 31054353]; acrolein [PMID 32699268]; alpha-pinene [PMID 32699268]; aristolochic acid A [PMID 33212167]; benzo[a]pyrene [PMID 27901495]; copper(II) sulfate [PMID 19549813]; doxorubicin [PMID 29803840]; irinotecan [PMID 18927307]; ozone [PMID 32699268]; ribonucleotide; tunicamycin [PMID 22378314]; urethane [PMID 28818685]; volatile organic compound [PMID 32699268].